Pyruvate dehydrogenase kinases (PDKs): an overview toward clinical applications
Pyruvate dehydrogenase kinases (PDKs): an overview toward clinical applications. Xiuxiu Wang, et al. Biosci Rep. 2021 Apr 30;41(4):BSR20204402. PMC8026821, F2

The metabolic form of glucose in cells is pyruvate. Most of the pyruvate in noncancer cells enters the mitochondria under aerobic conditions, and a small part is metabolized into lactic acid. PDH in the mitochondria converts pyruvate into acetyl-CoA, which enters the TCA cycle. In tumor cells, the oxidative (mitochondrial) pathway for glucose utilization is inhibited, and most of pyruvate is converted to lactic acid. PDK inhibited by DCA inhibits PDH phosphorylation and regulates its activity. Myc, Wnt, and hypoxia-inducible factors (HIFs) individually or cooperatively transcribe one or more pyruvate dehydrogenase kinases in cancer cells. HIF-1 induces PDK to inactivate PDH and inhibits TCA circulation and mitochondrial respiration. HIF-1 can also stimulate the expression of glycolysis and LDH, thereby promoting the conversion of pyruvate to lactic acid.

Automatic matches of the figure's words to Homo sapiens gene names (unchecked): LDHA, LDHB, LDHC, HIF1A, SETD2, ARNT, WNT1, WNT2, WNT2B, WNT3, WNT3A, WNT4, WNT6, WNT7A, WNT7B, WNT8A, WNT8B, WNT9A, WNT9B, WNT10A, WNT10B, WNT11, WNT16, WNT5A, WNT5B, PDC, PNKD, HLA-DQA2, EIF2B5, RTRAF
